Pathway: tetrahydrofolate interconversion
Organism: Caulobacter sp. (strain K31)

Class: One-carbon metabolism

Member: Bifunctional protein FolD, gene folD (Caul_1714), UniProt B0T3F7, EC 1.5.1.5, 3.5.4.9
  (6R)-5,10-methylene-5,6,7,8-tetrahydrofolate + NADP(+) = (6R)-5,10-methenyltetrahydrofolate + NADPH [RHEA:22812]
  (6R)-5,10-methenyltetrahydrofolate + H2O = (6R)-10-formyltetrahydrofolate + H(+) [RHEA:23700]
  Evidence for the pathway: by sequence model
Member: Serine hydroxymethyltransferase, gene glyA (Caul_3047), UniProt B0T1I5, EC 2.1.2.1
  (6R)-5,10-methylene-5,6,7,8-tetrahydrofolate + glycine + H2O = (6S)-5,6,7,8-tetrahydrofolate + L-serine [RHEA:15481]
  Cofactors: pyridoxal 5'-phosphate
  Location: Cytoplasm
  Function: Catalyzes the reversible interconversion of serine and glycine with tetrahydrofolate (THF) serving as the one-carbon carrier. This reaction serves as the major source of one-carbon groups required for the biosynthesis of purines, thymidylate, methionine, and other important biomolecules. Also exhibits THF-independent aldolase activity toward beta-hydroxyamino acids, producing glycine and aldehydes, via a retro-aldol mechanism.
  Evidence for the pathway: by sequence model
